3-oxo-(8Z,11Z,14Z,17Z,20Z,23Z)-hexacosahexaenoyl-CoA (cpd40424) in ModelSEED biochemistry

formula C47H68N7O18P3S, charge -4; SMILES CC/C=C\C/C=C\C/C=C\C/C=C\C/C=C\C/C=C\CCCCC(=O)CC(=O)SCCNC(=O)CCNC(=O)[C@H](O)C(C)(C)COP(=O)([O-])OP(=O)([O-])OC[C@H]1O[C@@H](n2cnc3c(N)ncnc32)[C@H](O)[C@@H]1OP(=O)([O-])[O-]; InChIKey ZPEHOKYKIUTRAM-YIHFRTTKSA-J

Synonyms: (8Z,11Z,14Z,17Z,20Z,23Z)-3-ketohexacosahexaenoyl-CoA(4-); (8Z,11Z,14Z,17Z,20Z,23Z)-3-ketohexacosahexaenoyl-coenzyme A(4-); (8Z,11Z,14Z,17Z,20Z,23Z)-3-oxohexacosa-8,11,14,17,20,23-hexaenoyl-CoA; (8Z,11Z,14Z,17Z,20Z,23Z)-3-oxohexacosahexaenoyl-CoA; (8Z,11Z,14Z,17Z,20Z,23Z)-3-oxohexacosahexaenoyl-coenzyme A(4-); 3'-phosphonatoadenosine 5'-{3-[(3R)-3-hydroxy-2,2-dimethyl-4-({3-[(2-{[(8Z,11Z,14Z,17Z,20Z,23Z)-3-oxohexacosa-8,11,14,17,20,23-hexaenoyl]sulfanyl}ethyl)amino]-3-oxopropyl}amino)-4-oxobutyl] diphosphate}; 3-keto-(8Z,11Z,14Z,17Z,20Z,23Z)-hexacosahexaenoyl-CoA(4-); 3-oxo-(8Z,11Z,14Z,17Z,20Z,23Z)-hexacosahexaenoyl-CoA(4-)

MetaCyc CPD-22054; ChEBI 74305

Formed in:
- H+ + Malonyl-CoA + (6Z,9Z,12Z,15Z,18Z,21Z)-Tetracosahexaenoyl-CoA <=> CoA + CO2 + 3-oxo-(8Z,11Z,14Z,17Z,20Z,23Z)-hexacosahexaenoyl-CoA (rxn50578)
Consumed in:
- NADPH + H+ + 3-oxo-(8Z,11Z,14Z,17Z,20Z,23Z)-hexacosahexaenoyl-CoA <=> NADP + (3R)-hydroxy-(8Z,11Z,14Z,17Z,20Z,23Z)-hexacosahexaenoyl-CoA (rxn51014)